Reaction: H2O + Cyclohex-1-ene-1-carboxyl-CoA <-> 2-Hydroxycyclohexane-1-carboxyl-CoA (SABIO-RK)